Organism: Rhizomucor pusillus

Sub-pathway: UMP from orotate
Step 2 of 2: Orotidine 5'-phosphate decarboxylase, gene PYR4, UniProt Q9Y720, EC 4.1.1.23
  orotidine 5'-phosphate + H(+) = UMP + CO2 [RHEA:11596]

Pathway: UMP biosynthesis via de novo pathway (pyrimidine metabolism) in Rhizomucor pusillus.
